Type: synthetic organic

Targets:
- CysLT1 receptor [CYSLTR1] (agonist, partial agonist; pEC50 5.7; human; aequorin-based Ca2+ assay in HEK-293 cells; PMID 21078884)
- CysLT2 receptor [CYSLTR2] (agonist, full agonist; pEC50 6.9; human; aequorin-based Ca2+ assay in HEK-293 cells; PMID 21078884)
- CysLT2 receptor [CYSLTR2] (agonist, full agonist; pEC50 8.1; human; β-arrestin assay in C2C12 myofibroblasts; PMID 21078884)

Ligand: N-methyl LTC4